A lipid-related gene of Saccharomyces cerevisiae S288c (LIPID MAPS Proteome Database).

Subcellular Location: Membrane; Multi-pass membrane protein.
GO function: sterol transporter activity (ISS)
GO process: sterol transport (ISS)
GO component: integral component of membrane (IEA)
Domains: Putative sodium bile acid cotransporter

The entry described above is YMR034C, hypothetical protein (Saccharomyces cerevisiae S288c).